MNXR111139: 15-cis-phytoene:acceptor oxidoreductase (3,4-didehydrolycopene-forming)

Reaction: Reduced acceptor + all-trans-lycopene + O2 = all-trans-3,4-didehydrolycopene + Acceptor + H2O
Not balanced or not checked.
Compounds:
- Reduced acceptor (MNXM1102419; keggC:C00030)
- all-trans-lycopene (MNXM1364638; chebi:15948), C40H56, charge 0, SMILES CC(C)=CCC/C(C)=C/C=C/C(C)=C/C=C/C(C)=C/C=C/C=C(C)/C=C/C=C(C)/C=C/C=C(\C)CCC=C(C)C
- O2 (MNXM735438; chebi:15379), O2, charge 0, SMILES O=O
- all-trans-3,4-didehydrolycopene (MNXM2500; chebi:62474), C40H54, charge 0, SMILES CC(C)=C/C=C/C(C)=C/C=C/C(C)=C/C=C/C(C)=C/C=C/C=C(C)/C=C/C=C(C)/C=C/C=C(\C)CCC=C(C)C
- Acceptor (MNXM8975; keggC:C00028)
- H2O (WATER; mnx:WATER), H2O, charge 0, SMILES [H]O[H]
EC numbers: 1.3.99.30 (phytoene desaturase (3,4-didehydrolycopene-forming))

The same reaction in each source database:
- KEGG R07518 (15-cis-phytoene:acceptor oxidoreductase (3,4-didehydrolycopene-forming)): Lycopene + Reduced acceptor + Oxygen <=> 3,4-Dehydrolycopene + Acceptor + H2O
